Organism: Synechococcus sp. (strain JA-2-3B'a(2-13)) (Cyanobacteria bacterium Yellowstone B-Prime)

Member: Glutamyl-tRNA reductase, gene hemA (CYB_2258), UniProt Q2JJG8, EC 1.2.1.70
  (S)-4-amino-5-oxopentanoate + tRNA(Glu) + NADP(+) = L-glutamyl-tRNA(Glu) + NADPH + H(+) [RHEA:12344]
  Function: Catalyzes the NADPH-dependent reduction of glutamyl-tRNA(Glu) to glutamate 1-semialdehyde (GSA).
  Evidence for the pathway: by sequence model
Member: Glutamate-1-semialdehyde 2,1-aminomutase, gene hemL (CYB_1012), UniProt Q2JMP7, EC 5.4.3.8
  (S)-4-amino-5-oxopentanoate = 5-aminolevulinate [RHEA:14265]
  Cofactors: pyridoxal 5'-phosphate
  Location: Cytoplasm
  Evidence for the pathway: by sequence model

Pathway: chlorophyll biosynthesis (porphyrin-containing compound metabolism) in Synechococcus sp. (strain JA-2-3B'a(2-13)) (Cyanobacteria bacterium Yellowstone B-Prime).
